Pathway figure: MetaCore pathway analysis of Schlafen 5 (SLFN5) co-expressed genes in COAD patients from TCGA
Paper: Comprehensive analysis of bulk and single-cell RNA sequencing data reveals Schlafen-5 (SLFN5) as a novel prognosis and immunity. Yueh-Jung Wu, et al. Int J Med Sci. 2024;21(12). PMC11413889, F9
Candidate Homo sapiens genes, from OCR of the figure and alias matching: STAR, RAP1A, CD4, CXCR4, COPD, CCL2, CAST, PNP, TNFSF10

Caption: MetaCore pathway analysis of Schlafen 5 (SLFN5) co-expressed genes in COAD patients from TCGA. (A) The MetaCore pathway enrichment analysis was conducted for genes co-expressed with SLFN5 in COAD patients, revealing potential pathways involving these genes ranked by their log p values. (B) The "Immune response_IFN-alpha/beta signaling via JAK/STAT" is highlighted, with symbols representing proteins and arrows indicating protein interactions (green for activation and red for inhibition). Thermometer-like histograms visually represent microarray gene expressions, with blue indicating downregulation and red indicating upregulation
